MNXR193575: reaction in the MetaNetX namespace

Reaction: UDP + alpha-D-Gal-(1->6)-alpha-D-Gal-(1->4)-[beta-D-Glc-(1->3)]-alpha-D-GalNAc-(1->3)-alpha-D-GalNAc-diphospho-ditrans,octacis-undecaprenol + H(+) = alpha-D-Gal-(1->6)-alpha-D-Gal-(1->4)-alpha-D-GalNAc-(1->3)-alpha-D-GalNAc-diphospho-ditrans,octacis-undecaprenol + UDP-alpha-D-glucose
Mass and charge balanced.
Compounds:
- UDP (MNXM1102128; chebi:58223), C9H11N2O12P2, charge -3, SMILES O=C1C=CN([C@@H]2O[C@H](COP(=O)([O-])OP(=O)([O-])[O-])[C@@H](O)[C@H]2O)C(=O)N1
- alpha-D-Gal-(1->6)-alpha-D-Gal-(1->4)-[beta-D-Glc-(1->3)]-alpha-D-GalNAc-(1->3)-alpha-D-GalNAc-diphospho-ditrans,octacis-undecaprenol (MNXM1132656; metacycM:CPD-23940), C89H146N2O32P2, charge -2, SMILES CC(=O)N[C@H]1[C@@H](O[C@H]2[C@@H](O)[C@@H](CO)O[C@H](OP(=O)([O-])OP(=O)([O-])OC/C=C(/C)CC/C=C(/C)CC/C=C(/C)CC/C=C(/C)CC/C=C(/C)CC/C=C(/C)CC/C=C(/C)CC/C=C(/C)CC/C=C(\C)CC/C=C(\C)CCC=C(C)C)[C@@H]2NC(C)=O)O[C@H](CO)[C@H](O[C@H]2O[C@H](CO[C@H]3O[C@H](CO)[C@H](O)[C@H](O)[C@H]3O)[C@H](O)[C@H](O)[C@H]2O)[C@@H]1O[C@@H]1O[C@H](CO)[C@@H](O)[C@H](O)[C@H]1O
- H(+) (MNXM1; mnx:PROTON), H, charge 1, SMILES [H+]
- alpha-D-Gal-(1->6)-alpha-D-Gal-(1->4)-alpha-D-GalNAc-(1->3)-alpha-D-GalNAc-diphospho-ditrans,octacis-undecaprenol (MNXM1132655; metacycM:CPD-23939), C83H136N2O27P2, charge -2, SMILES CC(=O)N[C@H]1[C@@H](O[C@H]2[C@@H](O)[C@@H](CO)O[C@H](OP(=O)([O-])OP(=O)([O-])OC/C=C(/C)CC/C=C(/C)CC/C=C(/C)CC/C=C(/C)CC/C=C(/C)CC/C=C(/C)CC/C=C(/C)CC/C=C(/C)CC/C=C(\C)CC/C=C(\C)CCC=C(C)C)[C@@H]2NC(C)=O)O[C@H](CO)[C@H](O[C@H]2O[C@H](CO[C@H]3O[C@H](CO)[C@H](O)[C@H](O)[C@H]3O)[C@H](O)[C@H](O)[C@H]2O)[C@@H]1O
- UDP-alpha-D-glucose (MNXM1364019; chebi:58885), C15H22N2O17P2, charge -2, SMILES O=C1C=CN([C@@H]2O[C@H](COP(=O)([O-])OP(=O)([O-])O[C@H]3O[C@H](CO)[C@@H](O)[C@H](O)[C@H]3O)[C@@H](O)[C@H]2O)C(=O)N1
EC numbers: 2.4.1

The same reaction in each source database:
- MetaCyc RXN-21969: UDP-alpha-D-glucose + alpha-D-Gal-(1->6)-alpha-D-Gal-(1->4)-alpha-D-GalNAc-(1->3)-alpha-D-GalNAc-diphospho-ditrans,octacis-undecaprenol => UDP + alpha-D-Gal-(1->6)-alpha-D-Gal-(1->4)-[beta-D-Glc-(1->3)]-alpha-D-GalNAc-(1->3)-alpha-D-GalNAc-diphospho-ditrans,octacis-undecaprenol + H+
